A drug

[Properties]
  Formula: C16H19N3O5S. 3H2O
  Exact mass: 419.1362
  Mol weight: 419.45

[Efficacy]
  Antibacterial, Cell wall biosynthesis inhibitor

[Diseases]
  Gonorrhea
  Helicobacter pylori infection

[Targets]
  penicillin binding protein

[Pathways of the targets]
  Peptidoglycan biosynthesis (ko00550)

[Class]
  Antibacterial
  DG01710  beta-Lactam antibiotic
  DG01713  Penicillin skeleton group
  DG01480  Penicillin
  DG01780  Extended spectrum penicillin

This drug is Amoxicillin (USP).
KEGG drug D00229
Also called: Amoxicillin hydrate (JP18); Amoxicilline (INN); Amoxicillin trihydrate; Amoxil (TN); Dispermox (TN); Pasetocin (TN)

[Products]
  AMOXICILLIN (A-S Medication Solutions), AMOXICILLIN (A-S Medication Solutions), AMOXICILLIN (A-S Medication Solutions), AMOXICILLIN (A-S Medication Solutions), AMOXICILLIN (A-S Medication Solutions), AMOXICILLIN (A-S Medication Solutions), AMOXICILLIN (A-S Medication Solutions), AMOXICILLIN (A-S Medication Solutions), AMOXICILLIN (A-S Medication Solutions), AMOXICILLIN (A-S Medication Solutions), AMOXICILLIN (A-S Medication Solutions), AMOXICILLIN (A-S Medication Solutions), AMOXICILLIN (A-S Medication Solutions), AMOXICILLIN (A-S Medication Solutions), AMOXICILLIN (A-S Medication Solutions), AMOXICILLIN (A-S Medication Solutions), AMOXICILLIN (A-S Medication Solutions), AMOXICILLIN (A-S Medication Solutions), AMOXICILLIN (A-S Medication Solutions), AMOXICILLIN (A-S Medication Solutions), AMOXICILLIN (A-S Medication Solutions), AMOXICILLIN (A-S Medication Solutions), AMOXICILLIN (A-S Medication Solutions), AMOXICILLIN (A-S Medication Solutions), AMOXICILLIN (A-S Medication Solutions), AMOXICILLIN (A-S Medication Solutions), AMOXICILLIN (A-S Medication Solutions), AMOXICILLIN (A-S Medication Solutions), AMOXICILLIN (A-S Medication Solutions), AMOXICILLIN (A-S Medication Solutions), AMOXICILLIN (A-S Medication Solutions), AMOXICILLIN (A-S Medication Solutions), AMOXICILLIN (A-S Medication Solutions), AMOXICILLIN (A-S Medication Solutions), AMOXICILLIN (A-S Medication Solutions), AMOXICILLIN (A-S Medication Solutions), AMOXICILLIN (A-S Medication Solutions), AMOXICILLIN (A-S Medication Solutions), AMOXICILLIN (A-S Medication Solutions), AMOXICILLIN (A-S Medication Solutions), AMOXICILLIN (A-S Medication Solutions), AMOXICILLIN (Advanced Rx Pharmacy of Tennessee), AMOXICILLIN (American Health Packaging), AMOXICILLIN (American Health Packaging), AMOXICILLIN (Asclemed USA), AMOXICILLIN (Asclemed USA), AMOXICILLIN (Asclemed USA), AMOXICILLIN (Asclemed USA), AMOXICILLIN (Asclemed USA), AMOXICILLIN (Asclemed USA), AMOXICILLIN (Asclemed USA), AMOXICILLIN (Asclemed USA), AMOXICILLIN (Asclemed USA), AMOXICILLIN (Asclemed USA), AMOXICILLIN (Aurobindo Pharma Limited), AMOXICILLIN (Aurobindo Pharma Limited), AMOXICILLIN (Aurobindo Pharma Limited), AMOXICILLIN (Aurobindo Pharma Limited), AMOXICILLIN (Bryant Ranch Prepack), AMOXICILLIN (Bryant Ranch Prepack), AMOXICILLIN (Bryant Ranch Prepack), AMOXICILLIN (Bryant Ranch Prepack), AMOXICILLIN (Bryant Ranch Prepack), AMOXICILLIN (Bryant Ranch Prepack), AMOXICILLIN (Bryant Ranch Prepack), AMOXICILLIN (Bryant Ranch Prepack), AMOXICILLIN (Bryant Ranch Prepack), AMOXICILLIN (Bryant Ranch Prepack), AMOXICILLIN (Cambridge Therapeutics Technologies), AMOXICILLIN (Chartwell Governmental & Specialty RX), AMOXICILLIN (Chartwell RX), AMOXICILLIN (Chartwell RX), AMOXICILLIN (Chartwell RX), AMOXICILLIN (DIRECT RX), AMOXICILLIN (DirectRx), AMOXICILLIN (Direct_Rx), AMOXICILLIN (Hikma Pharmaceuticals USA), AMOXICILLIN (Hikma Pharmaceuticals USA), AMOXICILLIN (Hikma Pharmaceuticals USA), AMOXICILLIN (Hikma Pharmaceuticals USA), AMOXICILLIN (Micro Labs Limited), AMOXICILLIN (NorthStar Rx LLC), AMOXICILLIN (Northwind Pharmaceuticals), AMOXICILLIN (Northwind Pharmaceuticals), AMOXICILLIN (Northwind Pharmaceuticals), AMOXICILLIN (Northwind Pharmaceuticals), AMOXICILLIN (NuCare Pharmaceutials), AMOXICILLIN (NuCare Pharmaceuticals), AMOXICILLIN (NuCare Pharmaceuticals), AMOXICILLIN (NuCare Pharmaceuticals), AMOXICILLIN (NuCare Pharmaceuticals), AMOXICILLIN (NuCare Pharmaceuticals), AMOXICILLIN (NuCare Pharmaceuticals), AMOXICILLIN (NuCare Pharmaceuticals), AMOXICILLIN (NuCare Pharmaceuticals), AMOXICILLIN (NuCare Pharmaceuticals), AMOXICILLIN (NuCare Pharmaceuticals), AMOXICILLIN (NuCare Pharmaceuticals), AMOXICILLIN (NuCare Pharmaceuticals), AMOXICILLIN (NuCare Pharmaceuticals), AMOXICILLIN (NuCare Pharmaceuticals), AMOXICILLIN (NuCare Pharmaceuticals), AMOXICILLIN (NuCare Pharmaceuticals), AMOXICILLIN (NuCare Pharmaceuticals), AMOXICILLIN (NuCare Pharmaceuticals), AMOXICILLIN (NuCare Pharmaceuticals), AMOXICILLIN (NuCare Pharmaceuticals), AMOXICILLIN (NuCare Pharmaceuticals), AMOXICILLIN (NuCare Pharmaceuticals), AMOXICILLIN (NuCare Pharmaceuticals), AMOXICILLIN (NuCare Pharmaceuticals), AMOXICILLIN (NuCare Pharmaceuticals), AMOXICILLIN (NuCare Pharmaceuticals), AMOXICILLIN (NuCare Pharmaceuticals), AMOXICILLIN (NuCare Pharmaceuticals), AMOXICILLIN (NuCare Pharmaceuticals), AMOXICILLIN (NuCare Pharmaceuticals), AMOXICILLIN (NuCare Pharmaceuticals), AMOXICILLIN (NuCare Pharmaceuticals), AMOXICILLIN (NuCare Pharmaceuticals), AMOXICILLIN (NuCare Pharmaceuticals), AMOXICILLIN (NuCare Pharmaceuticals), AMOXICILLIN (PD-Rx Pharmaceuticals), AMOXICILLIN (PD-Rx Pharmaceuticals), AMOXICILLIN (PD-Rx Pharmaceuticals), AMOXICILLIN (PD-Rx Pharmaceuticals), AMOXICILLIN (PD-Rx Pharmaceuticals), AMOXICILLIN (PD-Rx Pharmaceuticals), AMOXICILLIN (PD-Rx Pharmaceuticals), AMOXICILLIN (PD-Rx Pharmaceuticals), AMOXICILLIN (PD-Rx Pharmaceuticals), AMOXICILLIN (PD-Rx Pharmaceuticals), AMOXICILLIN (PD-Rx Pharmaceuticals), AMOXICILLIN (PD-Rx Pharmaceuticals), AMOXICILLIN (PD-Rx Pharmaceuticals), AMOXICILLIN (PD-Rx Pharmaceuticals), AMOXICILLIN (Pharmasource Meds), AMOXICILLIN (Preferred Phamraceuticals), AMOXICILLIN (Preferred Pharmaceuticals), AMOXICILLIN (Preferred Pharmaceuticals), AMOXICILLIN (Preferred Pharmaceuticals), AMOXICILLIN (Preferred Pharmaceuticals), AMOXICILLIN (Preferred Pharmaceuticals), AMOXICILLIN (Preferred Pharmaceuticals), AMOXICILLIN (Preferred Pharmaceuticals), AMOXICILLIN (Preferred Pharmaceuticals), AMOXICILLIN (Preferred Pharmaceuticals), AMOXICILLIN (Preferred Pharmaceuticals), AMOXICILLIN (Preferred Pharmaceuticals), AMOXICILLIN (Preferred Pharmaceuticals), AMOXICILLIN (Proficient Rx LP), AMOXICILLIN (Proficient Rx LP), AMOXICILLIN (Proficient Rx LP), AMOXICILLIN (Proficient Rx LP), AMOXICILLIN (Proficient Rx LP), AMOXICILLIN (Proficient Rx LP), AMOXICILLIN (Proficient Rx LP), AMOXICILLIN (Proficient Rx LP), AMOXICILLIN (Proficient Rx LP), AMOXICILLIN (Proficient Rx LP), AMOXICILLIN (Proficient Rx LP), AMOXICILLIN (Proficient Rx LP), AMOXICILLIN (Proficient Rx LP), AMOXICILLIN (Proficient Rx LP), AMOXICILLIN (Proficient Rx LP), AMOXICILLIN (Proficient Rx LP), AMOXICILLIN (Proficient Rx LP), AMOXICILLIN (Proficient Rx LP), AMOXICILLIN (Proficient Rx LP), AMOXICILLIN (Proficient Rx LP), AMOXICILLIN (Proficient Rx LP), AMOXICILLIN (QPharma), AMOXICILLIN (QPharma), AMOXICILLIN (QPharma), AMOXICILLIN (QPharma), AMOXICILLIN (QPharma), AMOXICILLIN (REMEDYREPACK), AMOXICILLIN (REMEDYREPACK), AMOXICILLIN (REMEDYREPACK), AMOXICILLIN (REMEDYREPACK), AMOXICILLIN (REMEDYREPACK), AMOXICILLIN (REMEDYREPACK), AMOXICILLIN (REMEDYREPACK), AMOXICILLIN (REMEDYREPACK), AMOXICILLIN (REMEDYREPACK), AMOXICILLIN (REMEDYREPACK), AMOXICILLIN (REMEDYREPACK), AMOXICILLIN (RedPharm Drug), AMOXICILLIN (RedPharm Drug), AMOXICILLIN (Redpharm Drug), AMOXICILLIN (Redpharm Drug), AMOXICILLIN (Redpharm Drug), AMOXICILLIN (Rising Pharma Holdings), AMOXICILLIN (Rising Pharma Holdings), AMOXICILLIN (Rising Pharma Holdings), AMOXICILLIN (Sandoz), AMOXICILLIN (Sportpharm), AMOXICILLIN (Teva Pharmaceuticals USA), AMOXICILLIN (USAntibiotics), AMOXICILLIN (USAntibiotics), AMOXICILLIN 500 MG (Health Department), AMOXIL (DirectRx)

[Classification]
  Anatomical Therapeutic Chemical (ATC) classification > J ANTIINFECTIVES FOR SYSTEMIC USE > J01 ANTIBACTERIALS FOR SYSTEMIC USE > J01C BETA-LACTAM ANTIBACTERIALS, PENICILLINS > J01CA Penicillins with extended spectrum > J01CA04 Amoxicillin
  USP drug classification > Antibacterials > Beta-lactam, Penicillins > Amoxicillin
  Therapeutic category of drugs in Japan > 6  Agents against pathologic organisms and parasites > 61  Antibiotics > 613  Acting mainly on gram-positive and gram-negative bacteria > 6131  Penicillins
  Drug groups > Antibacterial > DG01710  beta-Lactam antibiotic > DG01713  Penicillin skeleton group > DG01480  Penicillin > DG00520  Amoxicillin
  Drug groups > Antibacterial > DG01780  Extended spectrum penicillin > DG00520  Amoxicillin
  Drug classes > Antibacterial > DG01480  Penicillin
  Antimicrobials > Antibacterials > Cell wall biosynthesis inhibitor, beta-lactam > Extended spectrum penicillin
  Drugs listed in the Japanese Pharmacopoeia > Chemicals

[Comment]
  Therapeutic category: 6131
  ATC code: J01CA04
  Chemical structure group: DG00520
  Product (DG00520): D00229<JP/US>
  Product (mixture): D06485<JP/US> D08774<US> D10519<JP> D10520<JP> D10774<JP> D10775<JP> D11858<US> D12756<US>

[Cross-references]
  CAS: 61336-70-7
  PubChem: 7847296
  LigandBox: D00229
  NIKKAJI: J1.892.001H
